Regulon: MOCO_RNA_motif regulon
Species: Vibrio parahaemolyticus RIMD 2210633
Database: RegPrecise 3
Biological process: Molybdopterin biosynthesis; Molybdenum homeostasis
Effector: Molybdenum
Regulator family: RF01055
Regulog: MOCO_RNA_motif - Vibrionales
Regulator type: RNA regulatory element
Size: 5 genes in 1 operons
Method: comparative genomics reconstruction; positions are relative to the first gene's start codon

Regulated operons:
- moaA-moaB-moaC-moaD-moaE. Element: CTGGTTGCCATAACT... at -108 (score 95.4). Genes: moaA (VP2096): Molybdenum cofactor biosynthesis protein MoaA; moaB (VP2095): Molybdenum cofactor biosynthesis protein MoaB; moaC (VP2094): Molybdenum cofactor biosynthesis protein MoaC; moaD (VP2093): Molybdenum cofactor biosynthesis protein MoaD; moaE (VP2092): Molybdenum cofactor biosynthesis protein MoaE.
